Automatic matches of the figure's words to Homo sapiens gene names (unchecked): FBN1, SKI, SEMG1, CORD1, SUPT20H

Caption: The visual head-turn pathway: the cephalomotor premotor pathway from the intermediate and deep lamina of the superior colliculus. This diagram [adapted from Ref. () with permission] illustrates the brainstem pathways involved in the head turn in response to a salient environmental change. Magnocellular retinal ganglion cells form the retinotectal pathway (green arrow) to visual sensory cells in the SGS of the superior colliculus. The direct connection between the superficial and the intermediate and deep laminae of the superior colliculus (not drawn) is illustrated in Figure . The cephalomotor premotor neurons, originating in the SGI of the superior colliculus, form the tectospinal and tecto-reticulospinal tracts to reach the motor neurons in the upper cervical cord by two routes: (a) direct pathway (thicker red arrow): the decussating predorsal bundle pathway (medial longitudinal fasciculus in man) can access the upper spinal cord directly or via the MdRF; (b) indirect pathway (thinner red arrows): via (i) the rostral portion of the MRF adjacent to the interstitial nucleus of Cajal (piMRF, vertical gaze), and (ii) the caudal portion of the MRF, the central mesencephalic reticular formation (cMRF, horizontal gaze). The cMRF also provides feedback to the superior colliculus (blue arrows) in relation to head and gaze position. MdRF, medullary reticular formation; MRF, mesencephalic reticular formation; cMRF, central mesencephalic reticular formation; piMRF, peri-interstitial nucleus of Cajal mesencephalic reticular formation; SGI, stratum griseum intermediale; SGS, stratum griseum superficiale; SO, stratum opticum.
Paper: Cervical Dystonia: A Disorder of the Midbrain Network for Covert Attentional Orienting. Michael Hutchinson, et al. Front Neurol. 2014;5:54. PMC4009446, F2
Pathway figure: The visual head-turn pathway: the cephalomotor premotor pathway from the intermediate and deep lamina of the superior colliculus
